MNXR105335: N-acetylneuraminate,ferrocytochrome-b5:oxygen oxidoreductase (N-acetyl-hydroxylating) Aminosugars metabolism

Reaction: NADH (MNXM10) + 3 N-glycoloylneuraminate (MNXM1106131) + H(+) (MNXM1) = 3 N-acetyl-beta-neuraminate (MNXM1106047) + O2 (MNXM735438) + NAD(+) (MNXM8) + H2O (WATER)
Mass and charge balanced.
Compounds:
- NADH (MNXM10; chebi:57945), C21H27N7O14P2, charge -2, SMILES NC(=O)C1=CN([C@@H]2O[C@H](COP(=O)([O-])OP(=O)([O-])OC[C@H]3O[C@@H](N4C=NC5=C4N=CN=C5N)[C@H](O)[C@@H]3O)[C@@H](O)[C@H]2O)C=CC1
- N-glycoloylneuraminate (MNXM1106131; chebi:29025), C11H18NO10, charge -1, SMILES O=C(CO)N[C@H]1[C@H]([C@H](O)[C@H](O)CO)OC(O)(C(=O)[O-])C[C@@H]1O
- H(+) (MNXM1; mnx:PROTON), H, charge 1, SMILES [H+]
- N-acetyl-beta-neuraminate (MNXM1106047; chebi:58705), C11H18NO9, charge -1, SMILES CC(=O)N[C@H]1[C@H]([C@H](O)[C@H](O)CO)O[C@](O)(C(=O)[O-])C[C@@H]1O
- O2 (MNXM735438; chebi:15379), O2, charge 0, SMILES O=O
- NAD(+) (MNXM8; chebi:57540), C21H26N7O14P2, charge -1, SMILES NC(=O)C1=CC=C[N+]([C@@H]2O[C@H](COP(=O)([O-])OP(=O)([O-])OC[C@H]3O[C@@H](N4C=NC5=C4N=CN=C5N)[C@H](O)[C@@H]3O)[C@@H](O)[C@H]2O)=C1
- H2O (WATER; mnx:WATER), H2O, charge 0, SMILES [H]O[H]
EC numbers: 1.14.18.2 (CMP-N-acetylneuraminate monooxygenase)

The same reaction in each source database:
- BiGG r0400 (N-acetylneuraminate,ferrocytochrome-b5:oxygen oxidoreductase (N-acetyl-hydroxylating) Aminosugars metabolism): H+ + Nicotinamide adenine dinucleotide - reduced + 3 NeuNGc = 3 N-Acetylneuraminate + H2O H2O + Nicotinamide adenine dinucleotide + O2 O2
- VMH r0400: Water + O2 + Nicotinamide adenine dinucleotide + 3 N-acetylneuraminate => h + Nicotinamide adenine dinucleotide - reduced + 3 NeuNGc
